Proposed model depicting the underlying molecular mechanism by which aqueous bark extract of T
Terminalia Arjuna bark extract impedes foam cell formation and promotes apoptosis in ox-LDL-stimulated macrophages by enhancing UPR-CHOP pathway. Shipra Bhansali, et al. Lipids Health Dis. 2019;18:195. PMC6842518, F5

Proposed model depicting the underlying molecular mechanism by which aqueous bark extract of T. arjuna exerts pro-apoptotic effect on macrophage and foam cells. TA promotes macrophage and foam cell apoptosis by directly modulating JNK, p38MAPK-CHOP pathway in a DUSP1-dependent manner (indicated by red coloured lines), and may also augment ox-LDL induced UPR-mediated activation of JNK and p38MAPK-CHOP cascade (black coloured lines), suggesting a possible interplay between the ER stress- and TA-mediated MAPK signaling (denoted by bidirectional arrow)

Text mining of the figure suggests these Homo sapiens genes: CD36, ATF6, DUSP1, XBP1
